# Inchinkoto
KEGG drug D06917

Properties
- Component: Gardenia fruit, Artemisia capillaris flower, Rhubarb

Efficacy
- Anti-inflammatory, Choleretic, Diuretic, Laxative

Classification
- Therapeutic category of drugs in Japan > 5  Crude drugs and Chinese medicine formulations > 52  Traditional Chinese medicines > 520  Traditional Chinese medicines > 5200  Traditional Chinese medicines
- Classification of Japanese OTC drugs > Kampo preparations > 78 Kampo formulas (210 formulas)
- Risk category of Japanese OTC drugs > Second-class OTC drugs > TCM formulas > Inchinkoto
- Traditional Chinese Medicine in Japan > Formulas > Purgative formulas > Purgative formulas
- Traditional Chinese Medicine in Japan > Formulas > Formulas for clearing heat > Formulas for clearing heat

Comment
- Therapeutic category: 5200
- Product: D06917<JP>

Cross-references
- PubChem: 51091259
